# hsa-miR-3683

Organism: Homo sapiens
Source: miRTarBase
Content: experimentally tested microRNA to target interactions; genes are those of the organism named

Weak evidence from HITS-CLIP, PMID 23313552 (1):
- REPIN1 (replication initiator 1)

Weak evidence from HITS-CLIP, PMID 23824327 (4):
XKR4 HOOK3 ANKRD42 ACTR1A

Weak evidence from HITS-CLIP, PMID 27418678 (1):
MBL2

Weak evidence from PAR-CLIP, PMID 22012620 (1):
- NELFE (negative elongation factor complex member E)

Weak evidence from PAR-CLIP, PMID 23446348 (2):
FN3KRP, HOXC11

Weak evidence from PAR-CLIP, PMID 23592263 (2):
- NR1D2 (nuclear receptor subfamily 1 group D member 2)
- M6PR (mannose-6-phosphate receptor, cation dependent)

Weak evidence from PAR-CLIP, PMID 27292025 (2):
- LGALS3BP (galectin 3 binding protein)
- THAP1 (THAP domain containing 1)
